Curated chemical-gene interactions, Comparative Toxicogenomics Database
Organism: Acanthogobius hasta

The compound results in decreased expression of mRNA:
- ACACA, ACACB, FASN, G6PD, LIPEA, LIPEB, PGD, PPARG, SREBF1 (PMID 26602879)

The compound results in decreased activity of protein:
- FASN, G6PD, PGD (PMID 26602879)

The compound results in increased expression of mRNA:
- PNPLA2 (PMID 26602879)

The compound affects the expression of mRNA:
- PPARA (PMID 26602879)

Effects on cell and tissue processes:
- the compound results in decreased malic enzyme activity (PMID 26602879)

Compound: Zinc (MeSH D015032)
